Organism: Mus musculus
Source: CORUM 5.0

Subunits:
- Dag1
- Kcnj10

Complex: Kir4.1-beta-dystroglycan complex